ModelSEED biochemistry: compounds

9-cis-retinyl tetradecanoate (cpd37911): formula C34H56O2, charge 0; SMILES CCCCCCCCCCCCCC(=O)OC/C=C(C)/C=C/C=C(C)\C=C\C1=C(C)CCCC1(C)C; InChIKey WIYYXLSPNGTKOH-ZAEWJIFQSA-N; synonyms (2E,4E,6Z,8E)-3,7-dimethyl-9-(2,6,6-trimethylcyclohex-1-en-1-yl)nona-2,4,6,8-tetraen-1-yl tetradecanoate; (9cis)-O(15)-tetradecanoylretinol; 9-cis-retinyl myristate; ChEBI 138691; reaction: Myristoyl-CoA + 9-cis-Retinol <=> CoA + 9-cis-retinyl tetradecanoate (rxn53860)
13-cis-retinyl tetradecanoate (cpd37912): formula C34H56O2, charge 0; SMILES CCCCCCCCCCCCCC(=O)OC/C=C(C)\C=C\C=C(C)\C=C\C1=C(C)CCCC1(C)C; InChIKey WIYYXLSPNGTKOH-IRPZNPCQSA-N; synonyms (13cis)-O(15)-tetradecanoylretinol; (2Z,4E,6E,8E)-3,7-dimethyl-9-(2,6,6-trimethylcyclohex-1-en-1-yl)nona-2,4,6,8-tetraen-1-yl tetradecanoate; 13-cis-retinyl myristate; ChEBI 138704; reaction: Myristoyl-CoA + 13-cis-Retinol <=> CoA + 13-cis-retinyl tetradecanoate (rxn53861)
all-trans-retinyl tetradecanoate (cpd37913): formula C34H56O2, charge 0; SMILES CCCCCCCCCCCCCC(=O)OC/C=C(C)/C=C/C=C(C)/C=C/C1=C(C)CCCC1(C)C; InChIKey WIYYXLSPNGTKOH-OGBLRLSYSA-N; synonyms (2E,4E,6E,8E)-3,7-dimethyl-9-(2,6,6-trimethylcyclohex-1-en-1-yl)nona-2,4,6,8-tetraen-1-yl tetradecanoate; O(15)-tetradecanoylretinol; all-trans-retinol myristate; all-trans-retinyl myristate; retinol tetradecanoate; retinyl myristate; retinyl tetradecanoate; tetradecanoic acid retinol ester; ChEBI 138718; reaction: Retinol + Myristoyl-CoA <=> CoA + all-trans-retinyl tetradecanoate (rxn53862)
tetradecanyl tetradecanoate (cpd37914): formula C28H56O2, charge 0; SMILES CCCCCCCCCCCCCCOC(=O)CCCCCCCCCCCCC; InChIKey DZKXJUASMGQEMA-UHFFFAOYSA-N; synonyms 14:0-14:0Alc; Ceraphyl 424; Cetiol MM; Crodamol MM; Cyclochem MM; Liponate MM; myristyl myristate; myristyl tetradecanoate; ChEBI 138721; reaction: Myristoyl-CoA + 1-tetradecanol <=> CoA + tetradecanyl tetradecanoate (rxn53863)
13-cis-retinyl hexadecanoate (cpd37915): formula C36H60O2, charge 0; SMILES CCCCCCCCCCCCCCCC(=O)OC/C=C(C)\C=C\C=C(C)\C=C\C1=C(C)CCCC1(C)C; InChIKey VYGQUTWHTHXGQB-ILAPVCSWSA-N; synonyms (13cis)-O(15)-hexadecanoylretinol; (2Z,4E,6E,8E)-3,7-dimethyl-9-(2,6,6-trimethylcyclohex-1-en-1-yl)nona-2,4,6,8-tetraen-1-yl hexadecanoate; 13-cis-retinyl palmitate; ChEBI 138722; reaction: Palmitoyl-CoA + 13-cis-Retinol <=> CoA + 13-cis-retinyl hexadecanoate (rxn53865)
1-(9Z-octadecenoyl)-2-(4Z,7Z,10Z,13Z,16Z,19Z-docosahexaenoyl)-sn-glycero-3-phosphate (cpd37916): formula C43H69O8P, charge -2; SMILES CC/C=C\C/C=C\C/C=C\C/C=C\C/C=C\C/C=C\CCC(=O)O[C@H](COC(=O)CCCCCCC/C=C\CCCCCCCC)COP(=O)([O-])[O-]; InChIKey VHSGASDFETVZBV-PYQLHGAXSA-L; synonyms (2R)-2-{[(4Z,7Z,10Z,13Z,16Z,19Z)-docosa-4,7,10,13,16,19-hexaenoyl]oxy}-3-{[(9Z)-octadec-9-enoyl]oxy}propyl phosphate; 1-[(9Z)-octadecenoyl]-2-[(4Z,7Z,10Z,13Z,16Z,19Z)-docosahexaenoyl]-sn-glycero-3-phosphate(2-); 1-oleoyl-2-(4Z,7Z,10Z,13Z,16Z,19Z-docosahexaenoyl)-sn-glycero-3-phosphate(2-); PA(18:1n-9/22:6n-3)(2-); ChEBI 138723; reaction: 1-Acyl-sn-glycerol 3-phosphate + (4Z,7Z,10Z,13Z,16Z,19Z)-Docosahexaenoyl-CoA <=> CoA + 1-(9Z-octadecenoyl)-2-(4Z,7Z,10Z,13Z,16Z,19Z-docosahexaenoyl)-sn-glycero-3-phosphate (rxn53869)
all-trans-retinyl heptanoate (cpd37917): formula C27H42O2, charge 0; SMILES CCCCCCC(=O)OC/C=C(C)/C=C/C=C(C)/C=C/C1=C(C)CCCC1(C)C; InChIKey QLFIHDFIMGLXEA-XOEOKOMISA-N; synonyms (2E,4E,6E,8E)-3,7-dimethyl-9-(2,6,6-trimethylcyclohex-1-en-1-yl)nona-2,4,6,8-tetraen-1-yl heptanoate; O(15)-heptanoylretinol; O-heptanoyl-all-trans-retinol; retinol heptanoate; retinyl heptanoate; vitamin A heptanoate; ChEBI 138724; reaction: 1,2-diheptanoyl-sn-glycero-3-phosphocholine + all-trans-retinol--[retinol-binding protein] <=> 2-heptanoyl-sn-glycero-3-phosphocholine + all-trans-retinyl heptanoate + apo--[retinol-binding protein] (rxn53870)
a 3'-unsubstituted flavone (cpd37918): formula C15HO2R9, charge 0; SMILES *c1cc(*)c(-c2oc3c(*)c(*)c(*)c(*)c3c(=O)c2*)c(*)c1*; synonyms 3'-unsubstituted flavones; ChEBI 138726; reaction: O2 + a 3'-unsubstituted flavone + reduced [NADPH--hemoprotein reductase] <=> H2O + H+ + 3prime-Hydroxy-Flavones + oxidized [NADPH--hemoprotein reductase] (rxn49056)
a 3'-methoxyflavone (cpd37919): formula C16H3O3R9, charge 0; SMILES *c1c(*)c(OC)c(*)c(-c2oc3c(*)c(*)c(*)c(*)c3c(=O)c2*)c1*; synonyms 3'-methoxyflavone; 3'-methoxyflavones; ChEBI 138730; reaction: S-Adenosyl-L-methionine + 3prime-Hydroxy-Flavones <=> S-Adenosyl-homocysteine + H+ + a 3'-methoxyflavone (rxn53871)
a 5'-hydroxy-3'-methoxyflavone (cpd37920): formula C16H4O4R8, charge 0; SMILES *c1c(O)c(*)c(-c2oc3c(*)c(*)c(*)c(*)c3c(=O)c2*)c(*)c1OC; synonyms 5'-hydroxy-3'-methoxyflavones; ChEBI 138731; reaction: S-Adenosyl-L-methionine + a 5'-hydroxy-3'-methoxyflavone <=> S-Adenosyl-homocysteine + H+ + a 3',5'-dimethoxyflavone (rxn53872)
a 3',5'-dimethoxyflavone (cpd37921): formula C17H6O4R8, charge 0; SMILES *c1c(OC)c(*)c(-c2oc3c(*)c(*)c(*)c(*)c3c(=O)c2*)c(*)c1OC; synonyms 3',5'-dimethoxyflavones; ChEBI 138732; reaction: S-Adenosyl-L-methionine + a 5'-hydroxy-3'-methoxyflavone <=> S-Adenosyl-homocysteine + H+ + a 3',5'-dimethoxyflavone (rxn53872)
1-O-(9Z-octadecenyl)-2,3-di-(9Z-octadecenoyl)glycerol (cpd37923): formula C57H106O5, charge 0; SMILES CCCCCCCC/C=C\CCCCCCCCOCC(COC(=O)CCCCCCC/C=C\CCCCCCCC)OC(=O)CCCCCCC/C=C\CCCCCCCC; InChIKey CWVUILNZCWRGFS-IUPFWZBJSA-N; synonyms 1-O-oleyl-2,3-dioleoylglycerol; 3-{[(9Z)-octadec-9-en-1-yl]oxy}propane-1,2-diyl (9Z,9'Z)di-octadec-9-enoate; MADAG(O-18:1(9Z)_18:1(9Z)_18:1(9Z)); TG(O-18:1(9Z)/18:1(9Z)/18:1(9Z)); selachyldioleat; ChEBI 138735; reaction: Oleoyl-CoA + 1-O-(9Z-octadecenyl)-mono-(9Z-octadecenoyl)-glycerol <=> CoA + 1-O-(9Z-octadecenyl)-2,3-di-(9Z-octadecenoyl)glycerol (rxn53874)
archaeosine residue (cpd37924): formula C12H15N6O7PR2, charge 0; SMILES *O[C@H]1[C@@H](O)[C@H](n2cc(C(N)=[NH2+])c3c(=O)[nH]c(N)nc32)O[C@@H]1COP(*)(=O)[O-]; synonyms 7-deaza-7-carbamidoylguanosine 5'-monophosphate zwitterion residue; 7-formamidino-7-deazaguanosine residue (zwitterion); ChEBI 138803
a 3alpha-hydroxy bile acid CoA (cpd37925): formula C45H70N7O18P3S, charge -4; SMILES C[C@H](CCC(=O)SCCNC(=O)CCNC(=O)[C@H](O)C(C)(C)COP(=O)([O-])OP(=O)([O-])OC[C@H]1O[C@@H](n2cnc3c(N)ncnc32)[C@H](O)[C@@H]1OP(=O)([O-])[O-])[C@H]1CCC2C3CCC4C[C@H](O)CC[C@]4(C)C3CC[C@@]21C; InChIKey MHVCMYOMCROIEL-PQUKDGTCSA-J; ChEBI 138842; reaction: NAD + a 3alpha-hydroxy bile acid CoA <=> NADH + H+ + a 3-oxo bile acid CoA (rxn53882)
a 3-oxo bile acid CoA (cpd37926): formula C45H68N7O18P3S, charge -4; SMILES C[C@H](CCC(=O)SCCNC(=O)CCNC(=O)[C@H](O)C(C)(C)COP(=O)([O-])OP(=O)([O-])OC[C@H]1O[C@@H](n2cnc3c(N)ncnc32)[C@H](O)[C@@H]1OP(=O)([O-])[O-])[C@H]1CCC2C3CCC4CC(=O)CC[C@]4(C)C3CC[C@@]21C; InChIKey URZYEVFFDFMJGU-FNIFKXOHSA-J; ChEBI 138843; reaction: NAD + a 3alpha-hydroxy bile acid CoA <=> NADH + H+ + a 3-oxo bile acid CoA (rxn53882)
(4S)-2,3-dehydroleucocyanidin (cpd37928): formula C15H11O7, charge -1; SMILES [O-]C1=C(c2ccc(O)c(O)c2)Oc2cc(O)cc(O)c2[C@@H]1O; InChIKey YAAGNRWEJSZFLV-ZDUSSCGKSA-M; synonyms (4S)-2-(3,4-dihydroxyphenyl)-4,5,7-trihydroxy-4H-1-benzopyran-3-olate; ChEBI 138948; reaction: O2 + 2-Oxoglutarate + Resivit => H2O + CO2 + Succinate + H+ + (4S)-2,3-dehydroleucocyanidin (rxn48645)
(5S,10S)-(9R)-7-drimene-11,12-diol (cpd37930): formula C15H26O2, charge 0; SMILES CC1(C)CCC[C@]2(C)[C@@H](CO)C(CO)=CC[C@@H]12; InChIKey KUTDAKOPPDXZDV-KCQAQPDRSA-N; synonyms (-)-(5S,10S)-(9R)-7-drimene-11,12-diol; (-)-11,12-dihydroxy-7-drimene; (-)-drim-7-ene-11,12-diol; (1R,4aS,8aS)-1,4,4a,5,6,7,8,8a-octahydro-1,2-bis(hydroxymethyl)-5,5,8a-trimethylnaphthalene; 5alpha,9beta-drim-7-en-11,12-diol; [(1R,4aS,8aS)-5,5,8a-trimethyl-1,4,4a,5,6,7,8,8a-octahydronaphthalene-1,2-diyl]dimethanol; ChEBI 138971; reaction: O2 + Drimenol + reduced [NADPH--hemoprotein reductase] <=> H2O + H+ + (5S,10S)-(9R)-7-drimene-11,12-diol + oxidized [NADPH--hemoprotein reductase] (rxn53911)
a dihydroceramide (cpd37931): formula C5H9NO3R2, charge 0; SMILES *C[C@@H](O)[C@H](CO)NC(*)=O; synonyms N-acyldihydrosphingoid; N-acyldihydrosphingoids; dihydroceramides; ChEBI 139048; reaction: O2 + 2 H+ + a dihydroceramide + 2 Fe(II)-[cytochrome b5] <=> H2O + a phytoceramide + 2 Fe(III)-[cytochrome b5] (rxn53970)
a phytoceramide (cpd37932): formula C5H9NO4R2, charge 0; SMILES *C(=O)N[C@@H](CO)[C@H](O)[C@@H](*)O; synonyms N-acylphytosphingosine; N-acylphytosphingosines; phytoceramides; ChEBI 139051; reaction: O2 + 2 H+ + a dihydroceramide + 2 Fe(II)-[cytochrome b5] <=> H2O + a phytoceramide + 2 Fe(III)-[cytochrome b5] (rxn53970)
a mannosylinositol-1-phosphoceramide (cpd37935): formula C17H29NO16PR2, charge -1; SMILES *C[C@@H](O)[C@H](COP(=O)([O-])O[C@@H]1[C@H](O)[C@H](O)[C@@H](O)[C@H](O)[C@H]1OC1O[C@H](CO)[C@@H](O)[C@H](O)[C@@H]1O)NC(*)=O; synonyms Man-1-6-Ins-1-P-DHCer(1-); mannosylinositol-1-phospho-N-acyldihydrosphingoid(1-); ChEBI 139065; reaction: GDP-mannose + an inositol-1-phosphodihydroceramide <=> GDP + H+ + a mannosylinositol-1-phosphoceramide (rxn53926)
3-methyl dCMP residue (cpd37937): formula C10H14N3O6PR2, charge 0; SMILES *O[C@H]1C[C@H](n2ccc(N)[n+](C)c2=O)O[C@@H]1COP(*)(=O)[O-]; synonyms N(3)-methyl-deoxycytidine 5'-monophosphate zwitterion residue; ChEBI 139075
an inositol phosphomannosylinositol-1-phospho-N-acyl-(4R)-4-hydroxysphinganine (cpd37938): formula C37H68NO25P2R, charge -2; SMILES *C(=O)N[C@@H](COP(=O)([O-])O[C@@H]1[C@H](O)[C@H](O)[C@@H](O)[C@H](O)[C@H]1OC1O[C@H](COP(=O)([O-])O[C@@H]2[C@H](O)[C@H](O)[C@@H](O)[C@H](O)[C@H]2O)[C@@H](O)[C@H](O)[C@@H]1O)[C@H](O)[C@H](O)CCCCCCCCCCCCCC; synonyms Ins-1-6-Man-1-6-Ins-1-P-Cer(t18:0)(2-); inositol phosphomannosylinositol-1-phospho-N-acyl-4R-hydroxysphinganine(2-); ChEBI 139090; reaction: H2O + an inositol phosphomannosylinositol-1-phospho-N-acyl-(4R)-4-hydroxysphinganine <=> H+ + Ceramide II + mannose-(1D-myo-inositol 1-phosphate)2 (rxn53949)
a 2'-deoxyribose 5'-monophosphate in DNA (cpd37939): formula C5H8O6PR2, charge -1; SMILES *O[C@H]1CC(O)O[C@@H]1COP(*)(=O)[O-]; ChEBI 139095
N(1)-methyl-dAMP residue (cpd37940): formula C11H14N5O5PR2, charge 0; SMILES *O[C@H]1C[C@H](n2cnc3c(N)[n+](C)cnc32)O[C@@H]1COP(*)(=O)[O-]; synonyms 1-methyl dAMP residue; N1-methyldeoxyadenosine  5'-monophosphate residue; ChEBI 139096
(3R)-3-[(3R)-3-hydroxydecanoyloxy]decanoate (cpd37941): formula C20H37O5, charge -1; SMILES CCCCCCC[C@@H](O)CC(=O)O[C@H](CCCCCCC)CC(=O)[O-]; InChIKey ZFPAFAWFRTWCSK-QZTJIDSGSA-M; synonyms (3R)-3-{[(3R)-3-hydroxydecanoyl]oxy}decanoate; ChEBI 139104; reaction: H2O + 2 (3R)-hydroxydecanoyl-[ACP] <=> H+ + 2 ACP + (3R)-3-[(3R)-3-hydroxydecanoyloxy]decanoate (rxn53924)
a carotenoid epsilon-end group (cpd37943): formula C19H27R, charge 0; SMILES */C=C(C)/C=C/C=C(C)/C=C/[C@H]1C(C)=CCCC1(C)C; ChEBI 139115; reaction: a carotenoid psi-end group <=> a carotenoid epsilon-end group (rxn53930)
a carotenoid phi-end derivative (cpd37945): formula C19H23R, charge 0; SMILES */C=C(C)/C=C/C=C(C)/C=C/c1c(C)ccc(C)c1C; ChEBI 139129; reaction: 2 Sulfur-Acceptors + a carotenoid beta-end derivative <=> 4 H+ + 2 Donor-H2 + a carotenoid phi-end derivative (rxn49483)
a carotenoid chi-end derivative (cpd37946): formula C19H23R, charge 0; SMILES */C=C(C)/C=C/C=C(C)/C=C/c1ccc(C)c(C)c1C; ChEBI 139130; reaction: 2 Sulfur-Acceptors + a carotenoid beta-end derivative <=> 4 H+ + 2 Donor-H2 + a carotenoid chi-end derivative (rxn53939)